Nlrp1b (MGI:MGI:3582959)
Organism: Mus musculus
Type: Gene Ontology causal activity model

Annotated activities:
- Nlrp1b acts causally upstream of or within protein catabolic process (input Il1b) [mutant phenotype: PMID 23230290]
- Nlrp1b acts causally upstream of or within protein catabolic process (input Nlrp1b) [mutant phenotype: PMID 23230290]
- Nlrp1b acts causally upstream of or within pyroptotic inflammatory response (occurs in macrophage) [mutant phenotype: PMID 22753929]
- Nlrp1b acts causally upstream of or within interleukin-1 beta production [mutant phenotype: PMID 22753929]
- Nlrp1b acts causally upstream of or within interleukin-1 alpha production [mutant phenotype: PMID 22753929]